A KEGG ortholog group

[Pathways]
  MAPK signaling pathway (map04010)

[Functional classification]
  KEGG Orthology (KO) > Brite Hierarchies > Protein families: metabolism > Protein phosphatases and associated proteins
  Enzymes > 3. Hydrolases > 3.1  Acting on ester bonds > 3.1.3  Phosphoric-monoester hydrolases > 3.1.3.16  protein-serine/threonine phosphatase
  Protein phosphatases and associated proteins > Protein serine/threonine phosphatases > Phosphoprotein phosphatases (PPPs) > Protein phosphatase-5 > Catalytic subunits

Name of this ortholog: serine/threonine-protein phosphatase 5
KEGG ortholog K04460
Symbol: PPP5C
EC: 3.1.3.16

[Genes in model organisms]
  Homo sapiens (human): PPP5C
  Mus musculus (house mouse): Ppp5c
  Drosophila melanogaster (fruit fly): PpD3
  Caenorhabditis elegans (nematode): pph-5
  Saccharomyces cerevisiae (budding yeast): PPT1
  Arabidopsis thaliana (thale cress): PP5.2, AT5G10900, PP7
  Rattus norvegicus (rat): Ppp5c
  Danio rerio (zebrafish): ppp5c
  Schizosaccharomyces pombe (fission yeast): SPOM_SPBC3F6.01C
  Oryza sativa japonica (Japanese rice): 107278396, 4338070

[Cross-references]
  COG: COG0639
  GO: 0004722

[References]
  von Kriegsheim A et al. Regulation of the Raf-MEK-ERK pathway by protein phosphatase 5. Nat Cell Biol 8:1011-6 (2006) doi:10.1038/ncb1465
  Ikeda K et al. Protein phosphatase 5 is a negative regulator of estrogen receptor-mediated transcription. Mol Endocrinol 18:1131-43 (2004) doi:10.1210/me.2003-0308
